Zymomonas mobilis ZM4 (BioModels BIOMD0000001088): Benzoxazinoid biosynthesis
Organism: Zymomonas mobilis
1 reaction and 1 gene.
The model assigns no subsystems; reactions are grouped by the KEGG pathway of their KEGG reaction, so a group may be only a fragment of its pathway.

reaction | equation | compartment | EC | gene rule | PMID
tryptophan synthase alpha chain | D-Glyceraldehyde 3-phosphate; (2R)-2-Hydroxy-3-(phosphonooxy)-propanal; Glyceraldehyde 3-phosphate + Indole; 2,3-Benzopyrrole <=> Indoleglycerol phosphate; 1-C-(Indol-3-yl)glycerol 3-phosphate; (3-Indolyl)-glycerol phosphate; C1-(3-Indolyl)-glycerol 3-phosphate; (1S,2R)-1-C-(Indol-3-yl)glycerol 3-phosphate; Indole-3-glycerol phosphate | cytoplasm | 4.2.1.20 | Q5NPZ7 | -